enabled by IST1 Hsap
GO-CAM causal activity model. Organism: Homo sapiens.

Activities:
1. protein-macromolecule adaptor activity, enabled by IST1 [PMID 19129479, PMID 19525971]

2. membrane bending activity, enabled by IST1 [PMID 32251413]

Gene products: IST1